Pathway figure: Identified signaling pathways involved in the mediation of sensitivity/resistance versus endocrine therapy
Paper: Natural Compounds in Sex Hormone-Dependent Cancers: The Role of Triterpenes as Therapeutic Agents. Codruţa Şoica, et al. Front Endocrinol (Lausanne). 2020;11:612396. PMC7859451, F5

Caption: The identified signaling pathways involved in the mediation of sensitivity/resistance versus endocrine therapy. The signaling pathways that involve cyclin D—cyclin-dependent kinase 4 and 6 (CDK4/6)/6-INK4- retinoblastoma (Rb) and phosphatidylinositol-3 kinase/mechanistic target of rapamycin (PI3K/mTOR) play a central role in cell cycle progression, cellular differentiation, growth, survival and metabolism. Dysregulation of these pathways results in genetic/epigenetic alterations, increased proliferation and evasion of apoptosis, as observed in hormone receptor-positive breast cancer (HR)+, and have been involved in the development of endocrine therapy resistance. PI3K/mTOR pathway activates S6 kinase and leads to estrogen receptor (ER) signaling activation. Activation of ER pathway upregulates the protein expression of cyclin D, activates cyclin D—CDK4/6/6-INK4- Rb pathway and increases cell cycle progression (A). The resistance to PI3K/mTOR pathway inhibitors occurs via an aberrant activation of RAS/RAF/MEK/ERK pathway that produces an additional assembly of cyclin D-CDK4/6 complexes (B). In HR+ breast cancer the cyclin D - CDK4/6/6-INK4- Rb pathway, in particular cyclin D and CDK4, is overexpressed. Activation of PI3K/mTOR pathway leads to cyclin D upregulation, binding and activation of CDK2 (if CDK4/6 is absent) and consecutive Rb phosphorylation and cell cycle progression. CDK4/6 inhibitors have synergistic effects to endocrine therapy (C).
